Relations of Homo sapiens HADH in Comparative Toxicogenomics Database, through Pathway Commons
Gene-to-gene relations here were derived automatically, often by joining two papers through a shared chemical. They need not mean that one gene acts on the other.

HADH catalyses a step that follows the step catalysed by AKR1C3 [PMID 10600649, 19010312, 20036328]; CGB3 [PMID 10600649, 22429990]; CGB5 [PMID 10600649, 22429990]; CGB8 [PMID 10600649, 22429990]; CYP19A1 [PMID 9435150, 10600649, 16024248, 16030167, 16054388, 16569475 and 3 more]; CYP2C19 [PMID 9714305, 10600649]; FSHB [PMID 10600649, 17028438, 18535249, 29273543]; HSD17B1 [PMID 10600649, 16054388, 18855374]; HSD17B12 [PMID 10600649, 16166196, 17280614, 17641292]; HSD17B2 [PMID 10600649, 16054388]; HSD17B4 [PMID 4452359, 6137188, 7567999, 7834997, 8962082, 10600649 and 2 more]; HSD17B7 [PMID 10600649, 16054388]; IGF2 [PMID 10600649, 24055520]; TGFB1 [PMID 10600649, 18635743]; TNF [PMID 10600649, 16030167].
HADH controls consumption of 17beta-estradiol [PMID 10600649]; NAD [PMID 10600649]; propan-2-ol [PMID 10600649].
HADH has its expression controlled by FGF2 [PMID 37664457]; INS [PMID 28628672]; NOG [PMID 27188386].
HADH has its state changed by OGA.
HADH is affected by 17beta-estradiol [PMID 16474171, 19167446, 20660070]; 2,2',4,4'-Tetrabromodiphenyl ether [PMID 31675489]; 2,3,7,8-tetrachlorodibenzodioxine [PMID 18796159, 19933214, 20106945, 21632981]; 2,4,6-tribromophenol [PMID 31675489]; 2,4-dibromophenyl 2,4,6-tribromophenyl ether [PMID 31675489]; 2-methylcholine [PMID 21179406]; 3,3',5,5'-tetrabromobisphenol A [PMID 31675489]; 3-isobutyl-1-methyl-7H-xanthine [PMID 28628672]; 4,4'-sulfonyldiphenol [PMID 34186270]; Bisphenol B [PMID 34186270]; CGP 52608 [PMID 28238834]; Copper [PMID 20971185]; Delta(9)-tetrahydrocannabinol [PMID 29691375]; Enterolactone [PMID 19167446]; GW 4064 [PMID 30611723]; GW 7647 [PMID 30611723]; N(alpha)-methyl-L-tryptophan [PMID 31054353]; Resveratrol [PMID 19167446]; aflatoxin B1 [PMID 20106945, 27153756]; all-trans-retinoic acid [PMID 33167477]; aristolochic acid A [PMID 33212167]; atrazine [PMID 22378314]; azathioprine [PMID 22623647]; benzo[a]pyrene [PMID 32234424]; bisphenol A [PMID 16474171, 25181051, 30903817, 31675489, 34186270, 37567409].
HADH is affected by bisphenol F [PMID 34186270]; carmustine [PMID 15980968]; cisplatin [PMID 27392435]; cobalt dichloride [PMID 19376846]; copper(II) sulfate [PMID 19549813]; coumestrol [PMID 19167446]; cyclosporin A [PMID 19770486, 20106945, 23830897, 25562108, 27989131]; decabromodiphenyl ether [PMID 31675489]; dexamethasone [PMID 25047013, 28628672]; dorsomorphin [PMID 27188386]; doxorubicin [PMID 26873546, 29803840]; enzyme inhibitor [PMID 23301498]; fenofibrate [PMID 24752549]; genistein [PMID 16474171, 26865667]; indometacin [PMID 28628672]; isotretinoin [PMID 20436886]; ivermectin [PMID 32959892]; menadione [PMID 20044591]; nickel atom [PMID 25583101]; niclosamide [PMID 22576131]; oleic acid [PMID 30611723]; paracetamol [PMID 29067470]; polychlorobiphenyl [PMID 16474171]; progesterone [PMID 20660070]; ribonucleotide.
HADH is affected by sodium arsenite [PMID 33939924]; temozolomide [PMID 31758290]; tert-butyl hydroperoxide [PMID 15336504]; testosterone [PMID 33359661]; theophylline [PMID 16083514]; tunicamycin [PMID 22378314]; uranium atom [PMID 15672453]; valproic acid [PMID 23179753, 25979313, 26272509, 27188386].
HADH is in a complex with CAPRIN1; RORA.